Organism: Mus musculus
Source: CORUM
Purification: pull down
Reference: PMID 16697956

Subunits (2):
- Mcl1 (myeloid cell leukemia sequence 1): Induced myeloid leukemia cell differentiation protein Mcl-1 homolog
- Pmaip1 (phorbol-12-myristate-13-acetate-induced protein 1): Phorbol-12-myristate-13-acetate-induced protein 1

Complex: MCL1-NOXA complex
Functions: regulation of programmed cell death; mitochondrial outer membrane
